Organism: Nitrosomonas europaea ATCC 19718
Source: RegPrecise 3
Regulator type: Transcription factor
Regulation mode: repressor (activator)
Size: 3 genes in 1 operons
Method: comparative genomics reconstruction; positions are relative to the first gene's start codon

Regulated operons:
- glcD-glcE-glcF. Site: ACTGCTCAATCCAGG at -118 (score 3.6). Genes: glcD (NE0675): Glycolate dehydrogenase (EC 1.1.99.14), subunit GlcD; glcE (NE0674): Glycolate dehydrogenase (EC 1.1.99.14), FAD-binding subunit GlcE; glcF (NE0673): Glycolate dehydrogenase (EC 1.1.99.14), iron-sulfur subunit GlcF.

Regulon: GlcC regulon
Biological process: Glycolate utilization
Effector: Glycolate
Regulator family: GntR/Others
Regulog: GlcC - Various betaproteobacteria
